Source: MetaCyc pathway diagram

Processes:
1. 2 O2 + 2 NAD+ + 2 H2O + 2 coenzyme A + oleoyl-CoA => (5Z)-tetradecenoyl-CoA + 2 NADH + 2 hydrogen peroxide + 2 acetyl-CoA + 2 H+
2. (5Z)-tetradecenoyl-CoA + O2 => (2E,5Z)-tetradecenoyl-CoA + hydrogen peroxide
   catalysed by: fatty-acyl coenzyme A oxidase [peroxisome]
3. H2O + coenzyme A + O2 + (2E,5Z)-tetradecenoyl-CoA => hydrogen peroxide + acetyl-CoA + (3Z)-dodec-3-enoyl-CoA
4. (3Z)-dodec-3-enoyl-CoA => (2E)-dodec-2-enoyl-CoA
   catalysed by: Δ3-Δ2 -enoyl-CoA isomerase

The pathway described above is: oleate β-oxidation (isomerase-dependent, yeast)

Identifier: PWY-7291
